CUL3/LZTR1/RBX1 complex ubiquitinates HRAS leading to its proteasomal degradation (Human)
GO-CAM causal activity model. Organism: Homo sapiens.
Gene products: CUL3, HRAS, LZTR1, RBX1

Activities:
1. ubiquitin ligase complex scaffold activity, enabled by CUL3 [direct assay: PMID 15601839]
   input: LZTR1 [PMID 30442762]
   occurs in: Golgi apparatus [PMID 24145166]
   part of: proteasome-mediated ubiquitin-dependent protein catabolic process [PMID 29769719]
   directly positively regulates (+) step 2 (LZTR1 ubiquitin-like ligase-substrate adaptor activity) [direct assay: PMID 15601839]
2. ubiquitin-like ligase-substrate adaptor activity, enabled by LZTR1 [direct assay: PMID 30442766]
   input: HRAS [PMID 30442766]
   occurs in: Golgi apparatus [PMID 16356934]
   part of: proteasome-mediated ubiquitin-dependent protein catabolic process [PMID 30442766]
   directly positively regulates (+) step 3 (RBX1 ubiquitin protein ligase activity) [direct assay: PMID 30442766]
3. ubiquitin protein ligase activity, enabled by RBX1 [direct assay: PMID 23453970]
   input: HRAS [PMID 30442766]
   occurs in: Golgi apparatus [PMID 34065512]
   part of: proteasome-mediated ubiquitin-dependent protein catabolic process [PMID 10230407]
   directly negatively regulates (-) step 4 (HRAS GTPase activity) [direct assay: PMID 23453970]
4. GTPase activity, enabled by HRAS [direct assay: PMID 9178006]
   occurs in: Golgi apparatus [PMID 14500341]
   part of: Ras protein signal transduction [PMID 23027131]